complex N-linked glycan biosynthesis (vertebrates) (MetaCyc pathway; reactions matched in BKMS-react)

- mannosyl-oligosaccharide 1,3-1,6-alpha-mannosidase (EC 3.2.1.114) [Homo sapiens MAN2A1, MAN2A2; Mus musculus Man2a1, Man2a2; Arabidopsis thaliana GMII]: Man5GlcNAc3-[protein] + 2 H2O = Man3GlcNAc3-[protein] + 2 alpha-D-mannopyranose
   note: natural substrates, protein
   ids: MetaCyc 3.2.1.114-RXN; BRENDA BR48179
- alpha-1,3-mannosyl-glycoprotein 2-beta-N-acetylglucosaminyltransferase (EC 2.4.1.101) [Homo sapiens MGAT1; Mus musculus Mgat1; Arabidopsis thaliana GNTI]: UDP-N-acetyl-alpha-D-glucosamine + Man5(GlcNAc)2-[protein] (isomer 5A1,2) = H+ + Man5(GlcNAc)3-[protein] + UDP
   note: natural substrates, generic, protein
   ids: MetaCyc 2.4.1.101-RXN
- alpha-1,6-mannosyl-glycoprotein 2-beta-N-acetylglucosaminyltransferase (EC 2.4.1.143) [Homo sapiens MGAT2; Mus musculus Mgat2; Arabidopsis thaliana GNT2]: UDP-N-acetyl-alpha-D-glucosamine + Man3(GlcNAc)3-[protein] = Man3(GlcNAc)4-[protein] + UDP + H+
   note: natural substrates, protein
   ids: MetaCyc 2.4.1.143-RXN
- beta-1,4-mannosyl-glycoprotein 4-beta-N-acetylglucosaminyltransferase (EC 2.4.1.144) [Homo sapiens MGAT3; Mus musculus Mgat3]: UDP-N-acetyl-alpha-D-glucosamine + Man3(GlcNAc)4-[protein] = {beta-D-GlcNAc-(1rarr2)-alpha-D-Man-(1rarr3)-[beta-D-GlcNAc-(1rarr2)-alpha-D-Man-(1rarr6)]-[beta-D-GlcNAc-(1rarr4)]-beta-D-Man-(1rarr4)-beta-D-GlcNAc-(1rarr4)-beta-D-GlcNAc}-N-Asn-[protein] + UDP + H+
   note: natural substrates, protein
   ids: MetaCyc 2.4.1.144-RXN
- alpha-1,3-mannosyl-glycoprotein 4-beta-N-acetylglucosaminyltransferase (EC 2.4.1.145) [Homo sapiens MGAT4A, MGAT4B, MGAT4C; Mus musculus Mgat4a, Mgat4b, Mgat4c]: UDP-N-acetyl-alpha-D-glucosamine + Man3(GlcNAc)4-[protein] = {beta-D-GlcNAc-(1rarr2)-[beta-D-GlcNAc-(1rarr4)]-alpha-D-Man-(1rarr3)-[beta-D-GlcNAc-(1rarr2)-alpha-D-Man-(1rarr6)]-beta-D-Man-(1rarr4)-beta-D-GlcNAc-(1rarr4)-beta-D-GlcNAc}-N-Asn-[protein] + UDP + H+
   note: natural substrates, protein
   ids: MetaCyc 2.4.1.145-RXN
- alpha-1,6-mannosyl-glycoprotein 6-beta-N-acetylglucosaminyltransferase (EC 2.4.1.155) [Homo sapiens MGAT5, MGAT5B; Mus musculus Mgat5, Mgat5b]: UDP-N-acetyl-alpha-D-glucosamine + {beta-D-GlcNAc-(1rarr2)-[beta-D-GlcNAc-(1rarr4)]-alpha-D-Man-(1rarr3)-[beta-D-GlcNAc-(1rarr2)-alpha-D-Man-(1rarr6)]-beta-D-Man-(1rarr4)-beta-D-GlcNAc-(1rarr4)-beta-D-GlcNAc}-N-Asn-[protein] = {beta-D-GlcNAc-(1rarr2)-[beta-D-GlcNAc-(1rarr4)]-alpha-D-Man-(1rarr3)-[beta-D-GlcNAc-(1rarr2)-[beta-D-GlcNAc-(1rarr6)]-alpha-D-Man-(1rarr6)]-beta-D-Man-(1rarr4)-beta-D-GlcNAc-(1rarr4)-beta-D-GlcNAc}-N-Asn-[protein] + H+ + UDP
   note: natural substrates, protein
   ids: MetaCyc 2.4.1.155-RXN
- glycoprotein 6-alpha-L-fucosyltransferase (EC 2.4.1.68) [Homo sapiens FUT8; Mus musculus Fut8]: GDP-beta-L-fucose + Man3(GlcNAc)4-[protein] = N4-{beta-D-GlcNAc-(1rarr2)-alpha-D-Man-(1rarr3)-[beta-D-GlcNAc-(1rarr2)-alpha-D-Man-(1rarr6)]-beta-D-Man-(1rarr4)-beta-D-GlcNAc-(1rarr4)-[alpha-L-Fuc-(1rarr6)]-beta-D-GlcNAc}-N-Asn-[protein] + GDP + H+
   note: natural substrates, protein
   ids: MetaCyc 2.4.1.68-RXN
- beta-N-acetylglucosaminylglycopeptide beta-1,4-galactosyltransferase (EC 2.4.1.38) [Homo sapiens B4GALT1, B4GALT2, B4GALT3; Mus musculus B4galt1, B4galt2, B4galt3]: UDP-alpha-D-galactose + {beta-D-GlcNAc-(1rarr2)-[beta-D-GlcNAc-(1rarr4)]-alpha-D-Man-(1rarr3)-[beta-D-GlcNAc-(1rarr2)-[beta-D-GlcNAc-(1rarr6)]-alpha-D-Man-(1rarr6)]-beta-D-Man-(1rarr4)-beta-D-GlcNAc-(1rarr4)-beta-D-GlcNAc}-N-Asn-[protein] = {beta-D-Gal-(1rarr4)-beta-D-GlcNAc-(1rarr2)-[beta-D-Gal-(1rarr4)-beta-D-GlcNAc-(1rarr4)]-alpha-D-Man-(1rarr3)-[beta-D-Gal-(1rarr4)-beta-D-GlcNAc-(1rarr2)-[beta-D-Gal-(1rarr4)-beta-D-GlcNAc-(1rarr6)]-alpha-D-Man-(1rarr6)]-beta-D-Man-(1rarr4)-beta-D-GlcNAc-(1rarr4)-beta-D-GlcNAc}-N-Asn-[protein] + UDP + H+
   note: natural substrates, protein
   ids: MetaCyc RXN-19001
- N-acetyllactosaminide alpha-2,3-sialyltransferase (EC 2.4.3.6) [Homo sapiens ST3GAL6, ST3GAL4, ST3GAL3; Mus musculus St3gal6, St3gal4, St3gal3]: CMP-N-acetyl-beta-neuraminate + {beta-D-Gal-(1rarr4)-beta-D-GlcNAc-(1rarr2)-[beta-D-Gal-(1rarr4)-beta-D-GlcNAc-(1rarr4)]-alpha-D-Man-(1rarr3)-[beta-D-Gal-(1rarr4)-beta-D-GlcNAc-(1rarr2)-[beta-D-Gal-(1rarr4)-beta-D-GlcNAc-(1rarr6)]-alpha-D-Man-(1rarr6)]-beta-D-Man-(1rarr4)-beta-D-GlcNAc-(1rarr4)-beta-D-GlcNAc}-N-Asn-[protein] = {beta-D-Gal-(1rarr4)-beta-D-GlcNAc-(1rarr2)-[beta-D-Gal-(1rarr4)-beta-D-GlcNAc-(1rarr4)]-alpha-D-Man-(1rarr3)-[alpha-D-Sial-(2rarr3)-beta-D-Gal-(1rarr4)-beta-D-GlcNAc-(1rarr2)-[beta-D-Gal-(1rarr4)-beta-D-GlcNAc-(1rarr6)]-alpha-D-Man-(1rarr6)]-beta-D-Man-(1rarr4)-beta-D-GlcNAc-(1rarr4)-beta-D-GlcNAc}-N-Asn-[protein] + CMP + H+
   note: natural substrates, protein
   ids: MetaCyc RXN-19002
- beta-galactoside alpha-(2,6)-sialyltransferase (EC 2.4.3.1) [Homo sapiens ST6GAL1, ST6GAL2; Mus musculus St6gal1, St6gal2]: CMP-N-acetyl-beta-neuraminate + {beta-D-Gal-(1rarr4)-beta-D-GlcNAc-(1rarr2)-[beta-D-Gal-(1rarr4)-beta-D-GlcNAc-(1rarr4)]-alpha-D-Man-(1rarr3)-[alpha-D-Sial-(2rarr3)-beta-D-Gal-(1rarr4)-beta-D-GlcNAc-(1rarr2)-[beta-D-Gal-(1rarr4)-beta-D-GlcNAc-(1rarr6)]-alpha-D-Man-(1rarr6)]-beta-D-Man-(1rarr4)-beta-D-GlcNAc-(1rarr4)-beta-D-GlcNAc}-N-Asn-[protein] = {alpha-D-Sial-(2rarr6)-beta-D-Gal-(1rarr4)-beta-D-GlcNAc-(1rarr2)-[beta-D-Gal-(1rarr4)-beta-D-GlcNAc-(1rarr4)]-alpha-D-Man-(1rarr3)-[alpha-D-Sial-(2rarr3)-beta-D-Gal-(1rarr4)-beta-D-GlcNAc-(1rarr2)-[beta-D-Gal-(1rarr4)-beta-D-GlcNAc-(1rarr6)]-alpha-D-Man-(1rarr6)]-beta-D-Man-(1rarr4)-beta-D-GlcNAc-(1rarr4)-beta-D-GlcNAc}-N-Asn-[protein] + CMP + H+
   note: natural substrates, protein
   ids: MetaCyc RXN-19003
Gene names in square brackets are Swiss-Prot proteins with that EC number.